MNXR182123: RXN-10450.c.metaexp.CPD-11253_CPD-734

Reaction: jasmonate + H2O = (1R,2R)-12-hydroxyjasmonate
Not balanced or not checked.

The same reaction in each source database:
- ModelSEED rxn37020 (RXN-10450.c.metaexp.CPD-11253_CPD-734): H2O + Jasmonate = 2 H+ + E-12-hydroxyjasmonate
